Equation: choline + 2 reduced [2Fe-2S]-[ferredoxin] + O2 + 2 H(+) = betaine aldehyde hydrate + 2 oxidized [2Fe-2S]-[ferredoxin] + H2O
Participants:
- choline: CHEBI:15354; formula C5H14NO, charge 1; SMILES C[N+](C)(C)CCO
- O2 [dioxygen]: CHEBI:15379; formula O2, charge 0; SMILES O=O
- 2 x reduced [2Fe-2S]-[ferredoxin]: GENERIC:10001; reactive part [2Fe-2S](1+) (CHEBI:33738)
- 2 x H(+) [hydron]: CHEBI:15378; formula H, charge 1; SMILES [H+]
- betaine aldehyde hydrate: CHEBI:15870; formula C5H14NO2, charge 1; SMILES C[N+](C)(C)CC(O)O
- H2O [water]: CHEBI:15377; formula H2O, charge 0; SMILES O
- 2 x oxidized [2Fe-2S]-[ferredoxin]: GENERIC:10000; reactive part [2Fe-2S](2+) (CHEBI:33737)
Reaction SMILES (left to right): C[N+](C)(C)CCO.S1[Fe]S[Fe+]1.S1[Fe]S[Fe+]1.O=O.[H+].[H+]>>C[N+](C)(C)CC(O)O.S1[Fe+]S[Fe+]1.S1[Fe+]S[Fe+]1.[H]O[H]
Status: approved, chemically balanced.

Enzymes curated in Swiss-Prot (5 proteins, 5 organisms):
- Amaranthus tricolor (Joseph's coat) (Amaranthus gangeticus): CMO (Q93XE1)
- Arabidopsis thaliana (Mouse-ear cress): At4g29890 (Q9SZR0)
- Atriplex hortensis (Mountain spinach): CMO (Q9LKN0)
- Beta vulgaris (Sugar beet): CMO (O22553)
- Spinacia oleracea (Spinach): CMO (O04121)

Literature: PMID:16666757

Enzyme classification: EC 1.14.15.7, choline monooxygenase
Gene Ontology function: GO:0019133 choline monooxygenase activity
Cross-references: MetaCyc RXN1F-357; KEGG R05739; KEGG R07409
Rhea entry RHEA:17769.
